MRPS25: pathway-derived functional interactions
Reactome functional interaction network. Organism: Homo sapiens.

- MRPS25 acts on [catalysis, same complex, shared input] GADD45GIP1, MRPL1, MRPL10, MRPL11, MRPL12, MRPL13, MRPL14, MRPL15, MRPL16, MRPL17, MRPL18, MRPL19, MRPL2, MRPL20, MRPL21, MRPL22, MRPL23, MRPL24, MRPL27, MRPL28, MRPL3, MRPL30, MRPL32, MRPL33, MRPL34, MRPL35, MRPL36, MRPL37, MRPL38, MRPL39, MRPL4, MRPL40, MRPL41, MRPL42, MRPL43, MRPL44, MRPL45, MRPL46, MRPL47, MRPL48, MRPL49, MRPL50, MRPL51, MRPL52, MRPL53, MRPL54, MRPL55, MRPL57, MRPL58, MRPL9, OXA1L.
- MRPS25 is functionally linked, without direction, to [same complex, shared input] GFM1, GFM2, MRRF, MTIF2, MTIF3, MTRF1L, TUFM.
- MRPS25 is functionally linked, without direction, to [same complex] AURKAIP1, CHCHD1, DAP3, ERAL1, KGD4, MRPS10, MRPS11, MRPS12, MRPS14, MRPS15, MRPS16, MRPS17, MRPS18A, MRPS18B, MRPS18C, MRPS2, MRPS21, MRPS22, MRPS23, MRPS24, MRPS26, MRPS27, MRPS28, MRPS30, MRPS31, MRPS33, MRPS34, MRPS35, MRPS5, MRPS6, MRPS7, MRPS9, PTCD3.